MLXIPL (MLX interacting protein like)
Homo sapiens, TRRUST v2

Content: regulatory links found by sentence-based text mining and checked by hand

Activated targets (1):
- TXNIP (thioredoxin interacting protein): PMID 23803610
